Pargyline Drug Metabolism Action Pathway (SMP0143821, PW145489)

Organism: Homo sapiens
Category: Metabolite Pathway / Drug Action

Compounds and other labels in the diagram:
Pargyline